A KEGG ortholog group

[Functional classification]
- KEGG Orthology (KO) > Brite Hierarchies > Protein families: genetic information processing > Mitochondrial biogenesis
- Mitochondrial biogenesis > Mitochondrial protein import machinery > Matrix > Other matrix factors

Name of this ortholog: polymerase delta-interacting protein 2
KEGG ortholog K17809
Symbol: POLDIP2

[Genes in model organisms]
- Homo sapiens (human): POLDIP2
- Mus musculus (house mouse): Poldip2
- Drosophila melanogaster (fruit fly): POLDIP2
- Caenorhabditis elegans (nematode): tag-307
- Rattus norvegicus (rat): Poldip2
- Danio rerio (zebrafish): poldip2

[References]
- Cheng X et al. PDIP38 associates with proteins constituting the mitochondrial DNA nucleoid. J Biochem 138:673-8 (2005) PMID:16428295
